Candidate Homo sapiens genes, from OCR of the figure and alias matching: RPS27, XPO1, CDK5

Caption: When a postmitotic neuron is subjected to cell cycle or cell death stimulation (such as in Alzheimer disease), the interaction between Cdk5 and p27 is lost. When this happens, p27 is transported into the cytoplasm. At the same time, the two atypical NES in the Cdk5 sequence allow its transport to the cytoplasm by the CRM-1 pathway. The reduction in nuclear Cdk5 and p27 deprives the postmitotic neuron of its cell cycle suppression activity. The stressed neurons re-enter the cell cycle, but with the enhanced levels of cytoplasmic Cdk5, the neurons are temporarily protected from cell death. As yet, it is unknown what event causes the ultimate failure of this temporary protection. Driving expression of exogenous nuclear Cdk5 blocks the cell cycle; driving exogenous cytoplasmic Cdk5 attenuates cell death.
Paper: Cdk5 Nuclear Localization Is p27-dependent in Nerve Cells. Jie Zhang, et al. J Biol Chem. 2010 Apr 30;285(18):14052-14061. PMC2859566, F9
Pathway figure: When a postmitotic neuron is subjected to cell cycle or cell death stimulation (such as in Alzheimer disease), the interaction between Cdk5 and p27 is lost
